Organism: Vibrio cholerae serotype O1 (strain M66-2)

Sub-pathway: L-glutamate and succinate from L-arginine
Step 4 of 5: N-succinylglutamate 5-semialdehyde dehydrogenase, gene astD (VCM66_2536), UniProt C3LRS7, EC 1.2.1.71
  N-succinyl-L-glutamate 5-semialdehyde + NAD(+) + H2O = N-succinyl-L-glutamate + NADH + 2 H(+) [RHEA:10812]
  Evidence for the pathway: by sequence model
Step 5 of 5: Succinylglutamate desuccinylase, gene astE (VCM66_1197), UniProt C3LLT8, EC 3.5.1.96
  N-succinyl-L-glutamate + H2O = L-glutamate + succinate [RHEA:15169]
  Cofactors: Zn(2+)
  Evidence for the pathway: by sequence model

Pathway: L-arginine degradation via AST pathway (amino-acid degradation) in Vibrio cholerae serotype O1 (strain M66-2).
